Female sex determination enabled by myoc Drer
Organism: Danio rerio
Type: Gene Ontology causal activity model

Activities:
1. activity of myoc [PMID 33573230]
   is causally upstream of or within female sex determination [PMID 33573230]

Gene products: myoc